Peptidoglycan biosynthesis in Erythrobacter litoralis (strain HTCC2594)

Class: Cell wall biogenesis

Member: D-alanine--D-alanine ligase, gene ddl (ELI_01810), UniProt Q2NCY7, EC 6.3.2.4
  2 D-alanine + ATP = D-alanyl-D-alanine + ADP + phosphate + H(+) [RHEA:11224]
  Cofactors: Mg(2+), Mn(2+)
  Location: Cytoplasm
  Function: Cell wall formation.
  Evidence for the pathway: by sequence model
Member: Phospho-N-acetylmuramoyl-pentapeptide-transferase, gene mraY (ELI_01780), UniProt Q2NCZ3, EC 2.7.8.13
  UDP-N-acetyl-alpha-D-muramoyl-L-alanyl-gamma-D-glutamyl-meso-2,6-diaminopimeloyl-D-alanyl-D-alanine + di-trans,octa-cis-undecaprenyl phosphate = di-trans,octa-cis-undecaprenyl diphospho-N-acetyl-alpha-D-muramoyl-L-alanyl-D-glutamyl-meso-2,6-diaminopimeloyl-D-alanyl-D-alanine + UMP [RHEA:28386]
  Cofactors: Mg(2+)
  Location: Cell inner membrane; Multi-pass membrane protein
  Function: Catalyzes the initial step of the lipid cycle reactions in the biosynthesis of the cell wall peptidoglycan: transfers peptidoglycan precursor phospho-MurNAc-pentapeptide from UDP-MurNAc-pentapeptide onto the lipid carrier undecaprenyl phosphate, yielding undecaprenyl-pyrophosphoryl-MurNAc-pentapeptide, known as lipid I.
  Evidence for the pathway: by sequence model
Member: UDP-N-acetylenolpyruvoylglucosamine reductase, gene murB (ELI_01805), UniProt Q2NCY8, EC 1.3.1.98
  UDP-N-acetyl-alpha-D-muramate + NADP(+) = UDP-N-acetyl-3-O-(1-carboxyvinyl)-alpha-D-glucosamine + NADPH + H(+) [RHEA:12248]
  Cofactors: FAD
  Location: Cytoplasm
  Evidence for the pathway: by sequence model
Member: UDP-N-acetylmuramate--L-alanine ligase, gene murC (ELI_01800), UniProt Q2NCY9, EC 6.3.2.8
  UDP-N-acetyl-alpha-D-muramate + L-alanine + ATP = UDP-N-acetyl-alpha-D-muramoyl-L-alanine + ADP + phosphate + H(+) [RHEA:23372]
  Location: Cytoplasm
  Evidence for the pathway: by sequence model
Member: UDP-N-acetylglucosamine--N-acetylmuramyl-(pentapeptide) pyrophosphoryl-undecaprenol N-acetylglucosamine transferase, gene murG (ELI_01795), UniProt Q2NCZ0, EC 2.4.1.227
  di-trans,octa-cis-undecaprenyl diphospho-N-acetyl-alpha-D-muramoyl-L-alanyl-D-glutamyl-meso-2,6-diaminopimeloyl-D-alanyl-D-alanine + UDP-N-acetyl-alpha-D-glucosamine = di-trans,octa-cis-undecaprenyl diphospho-[N-acetyl-alpha-D-glucosaminyl-(1->4)]-N-acetyl-alpha-D-muramoyl-L-alanyl-D-glutamyl-meso-2,6-diaminopimeloyl-D-alanyl-D-alanine + UDP + H(+) [RHEA:31227]
  Location: Cell inner membrane; Peripheral membrane protein; Cytoplasmic side
  Evidence for the pathway: by sequence model
